indirubin
Cavia porcellus, Comparative Toxicogenomics Database, MeSH C027185

Indirubin results in increased activity of protein:
- AHR (PMID 24136190)
